Silybin (part 2 of 2)
Homo sapiens, Comparative Toxicogenomics Database, MeSH D000077385

- [Silybin co-treated with fatostatin] results in decreased cell population proliferation, in Prostate, Cell Line, Tumor (PMID 25294820)
- Silybin inhibits the reaction [sodium arsenite results in increased cell population proliferation], in Keratinocytes, Cell Line, Transformed (PMID 29049844)
- Silybin results in decreased cell population proliferation, in Cell Line, Tumor (PMID 21969006)
- Silybin results in decreased cell population proliferation, in Hepatic Stellate Cells, Cell Line (PMID 27746612)
- Silybin results in decreased cell population proliferation, in Keratinocytes, Cell Line, Transformed (PMID 29049844)
- Silybin results in decreased cell population proliferation, in Prostate, Cell Line, Tumor (PMID 25294820)
- SREBF1 protein inhibits the reaction [Silybin results in decreased cell population proliferation], in Prostate, Cell Line, Tumor (PMID 25294820)
- [Silybin co-treated with Arsenic] affects cell redox homeostasis, in Prostate, Cell Line, Tumor (PMID 25868784)
- 3-methyladenine promotes the reaction [Silybin results in decreased cellular metabolic process], in Hep G2 Cells (PMID 34053323)
- 3-methyladenine promotes the reaction [Silybin results in decreased cellular metabolic process], in Hepatocytes, Cell Line, Tumor (PMID 34053323)
- Deoxyglucose promotes the reaction [Silybin results in decreased cellular metabolic process], in Hep G2 Cells (PMID 34053323)
- Deoxyglucose promotes the reaction [Silybin results in decreased cellular metabolic process], in Hepatocytes, Cell Line, Tumor (PMID 34053323)
- dorsomorphin promotes the reaction [Silybin results in decreased cellular metabolic process], in Hep G2 Cells (PMID 34053323)
- dorsomorphin promotes the reaction [Silybin results in decreased cellular metabolic process], in Hepatocytes, Cell Line, Tumor (PMID 34053323)
- Salicylates inhibits the reaction [Silybin results in decreased cellular metabolic process], in Hep G2 Cells (PMID 34053323)
- Salicylates inhibits the reaction [Silybin results in decreased cellular metabolic process], in Hepatocytes, Cell Line, Tumor (PMID 34053323)
- Silybin affects the reaction [DNM1L protein affects the reaction [Acetaldehyde results in decreased cellular metabolic process]], in Hep G2 Cells (PMID 35158046)
- Silybin affects the reaction [DNM1L protein affects the reaction [Acetaldehyde results in decreased cellular metabolic process]], in Liver, Cell Line, Tumor (PMID 35158046)
- Silybin affects the reaction [DNM1L protein affects the reaction [Ethanol results in decreased cellular metabolic process]], in Hep G2 Cells (PMID 35158046)
- Silybin affects the reaction [DNM1L protein affects the reaction [Ethanol results in decreased cellular metabolic process]], in Liver, Cell Line, Tumor (PMID 35158046)
- Silybin inhibits the reaction [Acetaldehyde results in decreased cellular metabolic process], in Hep G2 Cells (PMID 35158046)
- Silybin inhibits the reaction [Acetaldehyde results in decreased cellular metabolic process], in Liver, Cell Line, Tumor (PMID 35158046)
- Silybin inhibits the reaction [aminomethylphosphonic acid (AMPA) results in decreased cellular metabolic process], in Neurons, Cell Line, Tumor (PMID 31874349)
- Silybin inhibits the reaction [Ethanol results in decreased cellular metabolic process], in Hep G2 Cells (PMID 35158046)
- Silybin inhibits the reaction [Ethanol results in decreased cellular metabolic process], in Liver, Cell Line, Tumor (PMID 35158046)
- Silybin inhibits the reaction [Glyphosate results in decreased cellular metabolic process], in Neurons, Cell Line, Tumor (PMID 31874349)
- Silybin promotes the reaction [Alpha-Amanitin results in decreased cellular metabolic process], in Hep G2 Cells (PMID 32193566)
- Silybin results in decreased cellular metabolic process, in Hep G2 Cells (PMID 34053323)
- Silybin results in decreased cellular metabolic process, in Hepatocytes, Cell Line, Tumor (PMID 34053323)
- Sirolimus inhibits the reaction [Silybin results in decreased cellular metabolic process], in Hep G2 Cells (PMID 34053323)
- Sirolimus inhibits the reaction [Silybin results in decreased cellular metabolic process], in Hepatocytes, Cell Line, Tumor (PMID 34053323)
- Silybin results in increased cellular response to arsenic-containing substance, in Brain, Neuroglia, Cell Line, Tumor (PMID 28458011)
- Silybin results in decreased cholesterol biosynthetic process, in Prostate, Cell Line, Tumor (PMID 25294820)
- Silybin results in increased chromatin remodeling, in Hep G2 Cells (PMID 34053323)
- Silybin results in increased chromatin remodeling, in Hepatocytes, Cell Line, Tumor (PMID 34053323)
- Silybin results in increased citrate metabolic process, in Prostate, Cell Line, Tumor (PMID 25294820)
- Silybin inhibits the reaction [aminomethylphosphonic acid (AMPA) results in increased cysteine-type endopeptidase activity], in Neurons, Cell Line, Tumor (PMID 31874349)
- Silybin inhibits the reaction [Glyphosate results in increased cysteine-type endopeptidase activity], in Neurons, Cell Line, Tumor (PMID 31874349)
- Oxygen deficiency affects the reaction [Silybin promotes the reaction [Lipids deficiency results in decreased extracellular vesicle]], in Prostate, Cell Line, Tumor (PMID 26087400)
- Silybin promotes the reaction [Lipids deficiency results in decreased extracellular vesicle], in Prostate, Cell Line, Tumor (PMID 26087400)
- [[fatostatin co-treated with Silybin] results in increased negative regulation of mitotic cell cycle] which results in increased G1 phase, in Prostate, Cell Line, Tumor (PMID 25294820)
- [Silybin results in increased negative regulation of mitotic cell cycle] which results in increased G1 phase, in Prostate, Cell Line, Tumor (PMID 25294820)
- SREBF1 protein inhibits the reaction [[Silybin results in increased negative regulation of mitotic cell cycle] which results in increased G1 phase], in Prostate, Cell Line, Tumor (PMID 25294820)
- Silybin inhibits the reaction [Acetaldehyde results in increased glutathione metabolic process], in Hep G2 Cells (PMID 35595033)
- Silybin inhibits the reaction [Acetaldehyde results in increased glutathione metabolic process], in Hepatocytes, Cell Line (PMID 35595033)
- Silybin inhibits the reaction [[Acetaldehyde results in increased glutathione metabolic process] which results in decreased abundance of Glutathione], in Hep G2 Cells (PMID 35595033)
- Silybin inhibits the reaction [[Acetaldehyde results in increased glutathione metabolic process] which results in decreased abundance of Glutathione], in Hepatocytes, Cell Line (PMID 35595033)
- Silybin inhibits the reaction [Ethanol results in increased glutathione metabolic process], in Hep G2 Cells (PMID 35595033)
- Silybin inhibits the reaction [Ethanol results in increased glutathione metabolic process], in Hepatocytes, Cell Line (PMID 35595033)
- Silybin inhibits the reaction [[Ethanol results in increased glutathione metabolic process] which results in decreased abundance of Glutathione], in Hep G2 Cells (PMID 35595033)
- Silybin inhibits the reaction [[Ethanol results in increased glutathione metabolic process] which results in decreased abundance of Glutathione], in Hepatocytes, Cell Line (PMID 35595033)
- Silybin inhibits the reaction [Acetaldehyde results in decreased iron ion homeostasis], in Hep G2 Cells (PMID 35595033)
- Silybin inhibits the reaction [Acetaldehyde results in decreased iron ion homeostasis], in Hepatocytes, Cell Line (PMID 35595033)
- Silybin inhibits the reaction [[Acetaldehyde results in decreased iron ion homeostasis] which results in increased abundance of Iron], in Hep G2 Cells (PMID 35595033)
- Silybin inhibits the reaction [[Acetaldehyde results in decreased iron ion homeostasis] which results in increased abundance of Iron], in Hepatocytes, Cell Line (PMID 35595033)
- Silybin inhibits the reaction [Ethanol results in decreased iron ion homeostasis], in Hep G2 Cells (PMID 35595033)
- Silybin inhibits the reaction [Ethanol results in decreased iron ion homeostasis], in Hepatocytes, Cell Line (PMID 35595033)
- Silybin inhibits the reaction [[Ethanol results in decreased iron ion homeostasis] which results in increased abundance of Iron], in Hep G2 Cells (PMID 35595033)
- Silybin inhibits the reaction [[Ethanol results in decreased iron ion homeostasis] which results in increased abundance of Iron], in Hepatocytes, Cell Line (PMID 35595033)
- Silybin affects lactate metabolic process, in Hep G2 Cells (PMID 34053323)
- Silybin affects lactate metabolic process, in Hepatocytes, Cell Line, Tumor (PMID 34053323)
- [Silybin affects lactate metabolic process] which results in decreased abundance of Lactic Acid, in Hep G2 Cells, Extracellular Fluid (PMID 34053323)
- [Silybin affects lactate metabolic process] which results in decreased abundance of Lactic Acid, in Hepatocytes, Cell Line, Tumor, Extracellular Fluid (PMID 34053323)
- Silybin inhibits the reaction [Acetaldehyde results in increased L-aspartate:2-oxoglutarate aminotransferase activity], in Hep G2 Cells, Extracellular Fluid (PMID 35158046)
- Silybin inhibits the reaction [Acetaldehyde results in increased L-aspartate:2-oxoglutarate aminotransferase activity], in Liver, Cell Line, Tumor, Extracellular Fluid (PMID 35158046)
- Silybin inhibits the reaction [Ethanol results in increased L-aspartate:2-oxoglutarate aminotransferase activity], in Hep G2 Cells, Extracellular Fluid (PMID 35158046)
- Silybin inhibits the reaction [Ethanol results in increased L-aspartate:2-oxoglutarate aminotransferase activity], in Liver, Cell Line, Tumor, Extracellular Fluid (PMID 35158046)
- Silybin inhibits the reaction [IL1B protein results in increased leukocyte cell-cell adhesion], in Leukocytes, Blood Platelets (PMID 28914761)
- dorsomorphin inhibits the reaction [Silybin results in decreased lipid biosynthetic process], in Prostate, Cell Line, Tumor (PMID 25294820)
- [Silybin co-treated with fatostatin] results in decreased lipid biosynthetic process, in Prostate, Cell Line, Tumor (PMID 25294820)
- Silybin inhibits the reaction [Metribolone results in increased lipid biosynthetic process], in Prostate, Cell Line, Tumor (PMID 25294820)
- Silybin results in decreased lipid biosynthetic process, in Prostate, Cell Line, Tumor (PMID 25294820)
- SREBF1 protein inhibits the reaction [Silybin results in decreased lipid biosynthetic process], in Prostate, Cell Line, Tumor (PMID 25294820)
- Silybin inhibits the reaction [[Acetaldehyde affects lipid catabolic process] which results in increased abundance of Malondialdehyde], in Hep G2 Cells (PMID 35158046)
- Silybin inhibits the reaction [[Acetaldehyde affects lipid catabolic process] which results in increased abundance of Malondialdehyde], in Liver, Cell Line, Tumor (PMID 35158046)
- Silybin inhibits the reaction [[aminomethylphosphonic acid (AMPA) affects lipid catabolic process] which results in increased abundance of Malondialdehyde], in Neurons, Cell Line, Tumor (PMID 31874349)
- Silybin inhibits the reaction [[Ethanol affects lipid catabolic process] which results in increased abundance of Malondialdehyde], in Hep G2 Cells (PMID 35158046)
- Silybin inhibits the reaction [[Ethanol affects lipid catabolic process] which results in increased abundance of Malondialdehyde], in Liver, Cell Line, Tumor (PMID 35158046)
- Silybin inhibits the reaction [[Glyphosate affects lipid catabolic process] which results in increased abundance of Malondialdehyde], in Neurons, Cell Line, Tumor (PMID 31874349)
- Silybin inhibits the reaction [Acetaldehyde results in increased lipid oxidation], in Hep G2 Cells (PMID 35595033)
- Silybin inhibits the reaction [Acetaldehyde results in increased lipid oxidation], in Hepatocytes, Cell Line (PMID 35595033)
- Silybin inhibits the reaction [[Acetaldehyde results in increased lipid oxidation] which results in increased abundance of Malondialdehyde], in Hep G2 Cells (PMID 35595033)
- Silybin inhibits the reaction [[Acetaldehyde results in increased lipid oxidation] which results in increased abundance of Malondialdehyde], in Hepatocytes, Cell Line (PMID 35595033)
- Silybin inhibits the reaction [Ethanol results in increased lipid oxidation], in Hep G2 Cells (PMID 35595033)
- Silybin inhibits the reaction [Ethanol results in increased lipid oxidation], in Hepatocytes, Cell Line (PMID 35595033)
- Silybin inhibits the reaction [[Ethanol results in increased lipid oxidation] which results in increased abundance of Malondialdehyde], in Hep G2 Cells (PMID 35595033)
- Silybin inhibits the reaction [[Ethanol results in increased lipid oxidation] which results in increased abundance of Malondialdehyde], in Hepatocytes, Cell Line (PMID 35595033)
- Silybin inhibits the reaction [[Acetaldehyde affects mitochondrial calcium ion homeostasis] which results in increased abundance of Calcium], in Hep G2 Cells, Mitochondria (PMID 35158046)
- Silybin inhibits the reaction [[Acetaldehyde affects mitochondrial calcium ion homeostasis] which results in increased abundance of Calcium], in Liver, Cell Line, Tumor (PMID 35158046)
- Silybin inhibits the reaction [[Ethanol affects mitochondrial calcium ion homeostasis] which results in increased abundance of Calcium], in Hep G2 Cells, Mitochondria (PMID 35158046)
- Silybin inhibits the reaction [[Ethanol affects mitochondrial calcium ion homeostasis] which results in increased abundance of Calcium], in Liver, Cell Line, Tumor (PMID 35158046)
- Silybin inhibits the reaction [Acetaldehyde affects mitochondrial fission], in Hep G2 Cells, Mitochondria (PMID 35158046)
- Silybin inhibits the reaction [Acetaldehyde affects mitochondrial fission], in Liver, Cell Line, Tumor, Mitochondria (PMID 35158046)
- Silybin inhibits the reaction [Ethanol affects mitochondrial fission], in Hep G2 Cells, Mitochondria (PMID 35158046)
- Silybin inhibits the reaction [Ethanol affects mitochondrial fission], in Liver, Cell Line, Tumor, Mitochondria (PMID 35158046)
- Silybin inhibits the reaction [Acetaldehyde results in increased mitochondrion], in Hep G2 Cells, Mitochondria (PMID 35158046)
- Silybin inhibits the reaction [Acetaldehyde results in increased mitochondrion], in Liver, Cell Line, Tumor, Mitochondria (PMID 35158046)
- Silybin inhibits the reaction [Ethanol results in increased mitochondrion], in Hep G2 Cells, Mitochondria (PMID 35158046)
- Silybin inhibits the reaction [Ethanol results in increased mitochondrion], in Liver, Cell Line, Tumor, Mitochondria (PMID 35158046)
- Silybin affects the reaction [sodium arsenite affects mitotic cell cycle], in Keratinocytes, Cell Line, Transformed (PMID 29049844)
- [[fatostatin co-treated with Silybin] results in increased negative regulation of mitotic cell cycle] which results in decreased mitotic S phase, in Prostate, Cell Line, Tumor (PMID 25294820)
- [Silybin results in increased negative regulation of mitotic cell cycle] which results in decreased mitotic S phase, in Prostate, Cell Line, Tumor (PMID 25294820)
- Silybin results in increased negative regulation of cell cycle, in MDA-MB-231 Cells (PMID 27402681)
- Silybin results in increased negative regulation of cell cycle, in MCF-7 Cells (PMID 27402681)
- Silybin inhibits the reaction [cyfluthrin results in increased negative regulation of cell population proliferation], in Neural Stem Cells, Cell Line, Tumor (PMID 31330490)
- Silybin results in increased negative regulation of cell population proliferation, in Prostate, PC-3 Cells (PMID 18435416)
- Silybin results in increased negative regulation of cell population proliferation, in MDA-MB-231 Cells (PMID 27402681)
- Silybin results in increased negative regulation of cell population proliferation, in MCF-7 Cells (PMID 27402681)
- Silybin promotes the reaction [Paclitaxel results in increased negative regulation of cellular metabolic process], in Mammary Glands, Human, Cell Line, Tumor (PMID 34000264)
- Silybin results in increased negative regulation of cellular metabolic process, in Mammary Glands, Human, Cell Line, Tumor (PMID 34000264)
- Silybin inhibits the reaction [Acetaldehyde results in increased negative regulation of mitophagy], in Hep G2 Cells (PMID 35595033)
- Silybin inhibits the reaction [Acetaldehyde results in increased negative regulation of mitophagy], in Hepatocytes, Cell Line (PMID 35595033)
- Silybin inhibits the reaction [Ethanol results in increased negative regulation of mitophagy], in Hep G2 Cells (PMID 35595033)
- Silybin inhibits the reaction [Ethanol results in increased negative regulation of mitophagy], in Hepatocytes, Cell Line (PMID 35595033)
- GDF15 mutant form inhibits the reaction [Silybin results in increased negative regulation of mitotic cell cycle], in HT29 Cells (PMID 24440808)
- pyrazolanthrone promotes the reaction [Silybin results in increased negative regulation of mitotic cell cycle], in HT29 Cells (PMID 24440808)
- SB 203580 inhibits the reaction [Silybin results in increased negative regulation of mitotic cell cycle], in HT29 Cells (PMID 24440808)
- [Silybin co-treated with Arsenic] results in increased negative regulation of mitotic cell cycle, in Prostate, Cell Line, Tumor (PMID 25868784)
- Silybin results in increased negative regulation of mitotic cell cycle, in HT29 Cells (PMID 24440808)
- Silybin results in increased negative regulation of mitotic cell cycle, in Prostate, Cell Line, Tumor (PMID 25294820)
- Silybin results in increased negative regulation of mitotic cell cycle, in Prostate, PC-3 Cells (PMID 18435416)
- Silybin inhibits the reaction [[aminomethylphosphonic acid (AMPA) affects nitric oxide metabolic process] which results in increased abundance of Nitric Oxide], in Neurons, Cell Line, Tumor (PMID 31874349)
- Silybin inhibits the reaction [[Glyphosate affects nitric oxide metabolic process] which results in increased abundance of Nitric Oxide], in Neurons, Cell Line, Tumor (PMID 31874349)
- Silybin inhibits the reaction [Adenosine Diphosphate results in increased platelet aggregation], in Blood Platelets (PMID 29439388)
- [Silybin co-treated with Arsenic] results in increased positive regulation of apoptotic process, in Prostate, Cell Line, Tumor (PMID 25868784)
- Silybin results in increased positive regulation of apoptotic process, in MDA-MB-231 Cells (PMID 27402681)
- Silybin results in increased positive regulation of apoptotic process, in MCF-7 Cells (PMID 27402681)
- [Silybin co-treated with Arsenic] results in increased positive regulation of autophagy, in Prostate, Cell Line, Tumor (PMID 25868784)
- [Silybin co-treated with Arsenic] results in decreased positive regulation of cell motility, in Prostate, Cell Line, Tumor (PMID 25868784)
- [Silybin co-treated with Arsenic] results in decreased positive regulation of cell population proliferation, in Prostate, Cell Line, Tumor (PMID 25868784)
- [Paclitaxel co-treated with Silybin] results in increased positive regulation of cytolysis, in Mammary Glands, Human, Cell Line, Tumor (PMID 34000264)
- Silybin inhibits the reaction [Acetaldehyde results in increased positive regulation of ferroptosis], in Hep G2 Cells (PMID 35595033)
- Silybin inhibits the reaction [Acetaldehyde results in increased positive regulation of ferroptosis], in Hepatocytes, Cell Line (PMID 35595033)
- Silybin inhibits the reaction [Ethanol results in increased positive regulation of ferroptosis], in Hep G2 Cells (PMID 35595033)
- Silybin inhibits the reaction [Ethanol results in increased positive regulation of ferroptosis], in Hepatocytes, Cell Line (PMID 35595033)
- Silybin inhibits the reaction [cyfluthrin results in increased positive regulation of nitric oxide biosynthetic process], in Neural Stem Cells, Cell Line, Tumor (PMID 31330490)
- Silybin inhibits the reaction [cyfluthrin results in increased positive regulation of reactive oxygen species biosynthetic process], in Neural Stem Cells, Cell Line, Tumor (PMID 31330490)
- Silybin inhibits the reaction [[Adenosine Diphosphate results in increased protein secretion by platelet] which results in increased secretion of PF4 protein], in Blood Platelets (PMID 29439388)
- Silybin inhibits the reaction [[Acetaldehyde affects reactive oxygen species metabolic process] which results in increased abundance of Reactive Oxygen Species], in Hep G2 Cells (PMID 35158046)
- Silybin inhibits the reaction [[Acetaldehyde affects reactive oxygen species metabolic process] which results in increased abundance of Reactive Oxygen Species], in Liver, Cell Line, Tumor (PMID 35158046)
- Silybin inhibits the reaction [[aminomethylphosphonic acid (AMPA) affects reactive oxygen species metabolic process] which results in increased abundance of Reactive Oxygen Species], in Neurons, Cell Line, Tumor (PMID 31874349)
- Silybin inhibits the reaction [[Ethanol affects reactive oxygen species metabolic process] which results in increased abundance of Reactive Oxygen Species], in Hep G2 Cells (PMID 35158046)
- Silybin inhibits the reaction [[Ethanol affects reactive oxygen species metabolic process] which results in increased abundance of Reactive Oxygen Species], in Liver, Cell Line, Tumor (PMID 35158046)
- Silybin inhibits the reaction [[Glyphosate affects reactive oxygen species metabolic process] which results in increased abundance of Reactive Oxygen Species], in Neurons, Cell Line, Tumor (PMID 31874349)
- Silybin results in increased reactive oxygen species metabolic process, in HT29 Cells (PMID 24440808)
- Silybin inhibits the reaction [Acetaldehyde affects regulation of mitochondrial membrane potential], in Hep G2 Cells (PMID 35158046)
- Silybin inhibits the reaction [Acetaldehyde affects regulation of mitochondrial membrane potential], in Liver, Cell Line, Tumor, Mitochondria (PMID 35158046)
- Silybin inhibits the reaction [Ethanol affects regulation of mitochondrial membrane potential], in Hep G2 Cells (PMID 35158046)
- Silybin inhibits the reaction [Ethanol affects regulation of mitochondrial membrane potential], in Liver, Cell Line, Tumor, Mitochondria (PMID 35158046)
- Silybin inhibits the reaction [Mitomycin results in decreased regulation of mitochondrial membrane potential], in Cell Line, Tumor (PMID 19834285)
- Silybin results in decreased wound healing, spreading of cells, in Hepatic Stellate Cells, Cell Line (PMID 27746612)
- Silybin results in decreased xenobiotic export from cell, in Brain, Neuroglia, Cell Line, Tumor (PMID 28458011)
- [Silybin results in decreased xenobiotic export from cell] which results in decreased export of Arsenic, in Brain, Neuroglia, Cell Line, Tumor (PMID 28458011)
